Nucleotide/ nucleoside transporter

Organism: Bacillus subtilis 168
Source: SubtiWiki functional category

Parent categories: Cellular processes > Transporters > Transporters/ other

Genes and their functions:
- nupC (BSU_39410): pyrimidine uptake
   product: pyrimidine nucleoside transport protein
   localization: membrane protein [PMID 18763711]
- nupG (BSU_39020): purine uptake
   product: purine nucleoside transporter
   localization: cell membrane [PMID 18763711]
- pbuE (BSU_05800): nucleotide metabolism
   product: putative hypoxanthine exporter
   localization: cell membrane (according to UniProt)
- pbuG (BSU_06370): hypoxanthine and guanine uptake
   product: hypoxanthin/ guanine permease
   localization: membrane [PMID 18763711]
- pbuO (BSU_29990): unknown
- pbuX (BSU_22060): xanthine uptake
   product: xanthine permease
   localization: membrane [PMID 18763711]
- pucI (BSU_36470): purine utilization
   product: allantoin permease
   reaction: uptake of allantoin [PMID 26967546]
   localization: cell membrane [PMID 26967546]
- pucJ (BSU_32430): purine utilization
   product: uric acid permease
   localization: cell membrane (according to UniProt)
- pucK (BSU_32440): purine utilization
   product: uric acid permease
   localization: cell membrane (according to UniProt)
- pyrP (BSU_15480): uracil transport in/out via proton symport
   product: uracil permease
   localization: cell membrane [PMID 18763711]
- yxlA (BSU_38710): unknown
   localization: cell membrane (according to UniProt)
